Reaction: 2 diphosphate (MNXM11) + squalene (MNXM1363956) + NADP(+) (MNXM5) = 2 (2E,6E)-farnesyl diphosphate (MNXM1363833) + H(+) (MNXM1) + NADPH (MNXM738702)
Mass and charge balanced.
Compounds:
- diphosphate (MNXM11; chebi:33019), HO7P2, charge -3, SMILES [H]OP(=O)([O-])OP(=O)([O-])[O-]
- squalene (MNXM1363956; chebi:15440), C30H50, charge 0, SMILES CC(C)=CCC/C(C)=C/CC/C(C)=C/CC/C=C(\C)CC/C=C(\C)CCC=C(C)C
- NADP(+) (MNXM5; chebi:58349), C21H25N7O17P3, charge -3, SMILES NC(=O)C1=CC=C[N+]([C@@H]2O[C@H](COP(=O)([O-])OP(=O)([O-])OC[C@H]3O[C@@H](N4C=NC5=C4N=CN=C5N)[C@H](OP(=O)([O-])[O-])[C@@H]3O)[C@@H](O)[C@H]2O)=C1
- (2E,6E)-farnesyl diphosphate (MNXM1363833; chebi:175763), C15H25O7P2, charge -3, SMILES CC(C)=CCC/C(C)=C/CC/C(C)=C/COP(=O)([O-])OP(=O)([O-])[O-]
- H(+) (MNXM1; mnx:PROTON), H, charge 1, SMILES [H+]
- NADPH (MNXM738702; chebi:57783), C21H26N7O17P3, charge -4, SMILES NC(=O)C1=CN([C@@H]2O[C@H](COP(=O)([O-])OP(=O)([O-])OC[C@H]3O[C@@H](N4C=NC5=C4N=CN=C5N)[C@H](OP(=O)([O-])[O-])[C@@H]3O)[C@@H](O)[C@H]2O)C=CC1

The same reaction in each source database:
- KEGG: 2 trans,trans-Farnesyl diphosphate + NADPH + H+ <=> Squalene + 2 Diphosphate + NADP+
- Rhea: 2 (2E,6E)-farnesyl diphosphate + NADPH + H(+) = squalene + 2 diphosphate + NADP(+)
- ModelSEED: NADPH + 2 Farnesyldiphosphate = NADP + 2 PPi + H+ + Supraene
- VMH: Nicotinamide adenine dinucleotide phosphate + 2 Diphosphate + squalene => Nicotinamide adenine dinucleotide phosphate - reduced + h + 2 Farnesyl diphosphate
- VMH: h + Nicotinamide adenine dinucleotide phosphate - reduced + 2 Farnesyl diphosphate => Nicotinamide adenine dinucleotide phosphate + 2 Diphosphate + squalene

Names: squalene synthase; Farnesyl-diphosphate farnesyltransferase; R06223; Squalene synthase; rxn1617_r
EC numbers: 2.5.1.21 (squalene synthase)
Source identifiers: KEGG R06223, Rhea 32295, ModelSEED rxn04147, ModelSEED rxn32418, VMH FRDPS, VMH SQLSr
MetaNetX MNXR197773
